aicda (ZFIN:ZDB-GENE-041122-2)
GO-CAM causal activity model. Organism: Danio rerio.

Annotated activities:
- aicda has cytidine deaminase activity [PMID 22198384]
- aicda acts causally upstream of or within somatic cell DNA recombination [PMID 16291656]
Other statements:
- aicda (located in nucleus) [PMID 15325524]